Reaction catalysed:
- urate + O2 + H2O = 5-hydroxyisourate + H2O2
Rhea reactions: urate + O2 + H2O = 5-hydroxyisourate + H2O2 (RHEA:21368)
Pathways recorded on its proteins:
- Purine metabolism; urate degradation; (S)-allantoin from urate (35)

Swiss-Prot proteins (33 in 31 organisms):
- Aedes aegypti (Yellowfever mosquito) (Culex aegypti): UO (Q17J02)
- Aotus trivirgatus (Three-striped night monkey) (Douroucouli): UOX (Q8MKJ2)
- Arabidopsis thaliana (Mouse-ear cress): At2g26230 (O04420)
- Arthrobacter globiformis: uox (D0VWQ1)
- Aspergillus flavus: uaZ (Q00511)
- Aspergillus nidulans (strain FGSC A4 / ATCC 38163 / CBS 112.46 / NRRL 194 / M139) (Emericella nidulans): uaZ (P33282)
- Bacillus sp. (strain TB-90): uao (Q45697)
- Bacillus subtilis (strain 168): pucL (O32141)
- Bos taurus (Bovine): UOX (Q3MHG7)
- Canavalia lineata (Beach bean) (Dolichos lineatus): P34798, P34799
- Canis lupus familiaris (Dog) (Canis familiaris): UOX (Q5FZI9)
- Danio rerio (Zebrafish) (Brachydanio rerio): uox (Q6DG85)
- Dictyostelium discoideum (Social amoeba): uox (Q54LT2)
- Drosophila melanogaster (Fruit fly): Uro (P16163)
- Drosophila pseudoobscura pseudoobscura (Fruit fly): Uro (P22673)
- Drosophila subobscura (Fruit fly): Uro (O44111)
- Drosophila virilis (Fruit fly): Uro (P23194)
- Glycine max (Soybean) (Glycine hispida): P04670, O04104
- Halalkalicoccus jeotgali (strain DSM 18796 / CECT 7217 / JCM 14584 / KCTC 4019 / B3): HacjB3_16061 (D8JBB7)
- Haloferax volcanii (strain ATCC 29605 / DSM 3757 / JCM 8879 / NBRC 14742 / NCIMB 2012 / VKM B-1768 / DS2) (Halobacterium volcanii): HVO_B0300 (D4GPU7)
- Macaca fascicularis (Crab-eating macaque) (Cynomolgus monkey): UOX (Q8MHW6)
- Macaca mulatta (Rhesus macaque): UOX (Q8MKJ3)
- Mus musculus (Mouse): Uox (P25688)
- Oryctolagus cuniculus (Rabbit): UOX (P11645)
- Papio hamadryas (Hamadryas baboon): UOX (P25689)
- Phaseolus vulgaris (Kidney bean) (French bean): URIII (P53763)
- Puccinia recondita f. sp. triseti: P82858
- Rattus norvegicus (Rat): Uox (P09118)
- Schizosaccharomyces pombe (strain 972 / ATCC 24843) (Fission yeast): SPCC1223.09 (O74409)
- Sus scrofa (Pig): UOX (P16164)
- Williopsis jadinii (Torula yeast) (Cyberlindnera jadinii): P78609

This is EC 1.7.3.3, factor independent urate hydroxylase.
Other names: urate oxidase; uric acid oxidase; uricase; uricase II
Class: Oxidoreductases (EC 1.-.-.-) > Acting on other nitrogenous compounds as donors (EC 1.7.-.-) > With oxygen as acceptor (EC 1.7.3.-)
Comments:
- Was previously thought to be a copper protein, but it is now known that the enzymes from soybean (Glycine max), the mold Aspergillus flavus and Bacillus subtilis contains no copper nor any other transition-metal ion.
- The 5-hydroxyisourate formed decomposes spontaneously to form allantoin and CO2, although there is an enzyme-catalyzed pathway in which EC 3.5.2.17 catalyzes the first step.
- The enzyme is different from EC 1.14.13.113.
